# Protein TolA (tolA, b0739, UniProt P19934)

Organism: Escherichia coli K-12 MG1655
General function: protein import
Specific function: Involved in the TonB-independent uptake of group A colicins (colicins A, E1, E2, E3, and K). Necessary for the colicins to reach their respective targets after initial binding to the bacteria. Also involved in the translocation of bacteriophage DNA.

## Gene Ontology
Function: bacteriocin transport; integral component of membrane; plasma membrane; protein import; transporter activity